# 4-trimethylammoniobutanal
Type: small molecule
Organism: Homo sapiens
Identifier: CHEBI:18020

Curated causal relations that act on it:
SHMT1 (Serine hydroxymethyltransferase, cytosolic) up-regulates the quantity of 4-trimethylammoniobutanal (small molecule) by chemical modification.
  Evidence (PMID 11802770; Homo sapiens): HTMLA might be identical to serine hydroxymethyltransferase (SHMT; EC 2.1.2.1), since it has been shown that SHMT purified from rabbit liver acts upon HTML, yielding TMABA and glycine.

3-hydroxy-N(6),N(6),N(6)-trimethyl-L-lysine (small molecule) up-regulates the quantity of 4-trimethylammoniobutanal (small molecule) as its precursor.
  Evidence (PMID 11802770; Homo sapiens): HTMLA might be identical to serine hydroxymethyltransferase (SHMT; EC 2.1.2.1), since it has been shown that SHMT purified from rabbit liver acts upon HTML, yielding TMABA and glycine.

ALDH9A1 (4-trimethylaminobutyraldehyde dehydrogenase) down-regulates the quantity of 4-trimethylammoniobutanal (small molecule) by chemical modification.
  Evidence (PMID 11802770; Homo sapiens): Aldolytic cleavage of HTML yields 4-trimethylaminobutyraldehyde (TMABA) and glycine, a reaction catalysed by HTML aldolase (HTMLA; EC 4.1.2.'X'). Dehydrogenation of TMABA by TMABA dehydrogenase (TMABA-DH; EC 1.2.1.47) results in the formation of 4-Ntrimethylaminobutyrate (butyrobetaine).